An enzyme

## Reaction
* ATP + formate + N1-(5-phospho-beta-D-ribosyl)glycinamide = ADP + phosphate + N2-formyl-N1-(5-phospho-beta-D-ribosyl)glycinamide

## Reactions in KEGG
* Formate + ATP + 5'-Phosphoribosylglycinamide <=> ADP + Orthophosphate + 5'-Phosphoribosyl-N-formylglycinamide (R06974)

## Substrates
* ATP; formate; N1-(5-phospho-beta-D-ribosyl)glycinamide

## Products
* ADP; phosphate; N2-formyl-N1-(5-phospho-beta-D-ribosyl)glycinamide

## Pathways
* Purine metabolism (map00230)
* Metabolic pathways (map01100)
* Biosynthesis of secondary metabolites (map01110)

Name of this enzyme: phosphoribosylglycinamide formyltransferase 2
EC 6.3.1.21
Class: Ligases > Forming carbon-nitrogen bonds > Acid-D-ammonia (or amine) ligases (amide synthases)
Systematic name: formate:N1-(5-phospho-beta-D-ribosyl)glycinamide ligase (ADP-forming)
Also called: purT (gene name); GAR transformylase 2; GART2; glycinamide ribonucleotide transformylase 2; 5'-phosphoribosylglycinamide transformylase 2; GAR transformylase T

## Comment
* Two enzymes are known to catalyse the third step in de novo purine biosynthesis. This enzyme requires ATP and utilizes formate, which is provided by the hydrolysis of 10-formyltetrahydrofolate by EC 3.5.1.10, formyltetrahydrofolate deformylase. The other enzyme, EC 2.1.2.2, phosphoribosylglycinamide formyltransferase 1, utilizes 10-formyltetrahydrofolate directly. Formyl phosphate is formed during catalysis as an intermediate. The enzyme from the bacterium Escherichia coli can also catalyse the activity of EC 2.7.2.1, acetate kinase.

## Orthologs
* phosphoribosylglycinamide formyltransferase 2 (purT, K08289): E. coli purT

## History
* EC 6.3.1.21 created 2021

## References
* Nagy PL et al. purU, a source of formate for purT-dependent phosphoribosyl-N-formylglycinamide synthesis. J Bacteriol 175:7066-73 (1993) PMID:8226647
* Nygaard P and Smith JM. Evidence for a novel glycinamide ribonucleotide transformylase in Escherichia coli. J Bacteriol 175:3591-7 (1993) PMID:8501063
* Marolewski A et al. Cloning and characterization of a new purine biosynthetic enzyme: a non-folate glycinamide ribonucleotide transformylase from E. coli. Biochemistry 33:2531-7 (1994) PMID:8117714
* Marolewski AE et al. Formyl phosphate: a proposed intermediate in the reaction catalyzed by Escherichia coli PurT GAR transformylase. Biochemistry 36:6709-16 (1997) PMID:9184151
* Thoden JB et al. Molecular structure of Escherichia coli PurT-encoded glycinamide ribonucleotide transformylase. Biochemistry 39:8791-802 (2000) PMID:10913290
* Jelsbak L et al. The In Vitro Redundant Enzymes PurN and PurT Are Both Essential for Systemic Infection of Mice in Salmonella enterica Serovar Typhimurium. Infect Immun 84:2076-2085 (2016) PMID:27113361
